enabled by OST1 Scer
GO-CAM causal activity model. Organism: Saccharomyces cerevisiae S288C.

Activities:
1. structural molecule activity, enabled by OST1 [direct assay: PMID 29301962]
   part of: dolichol-linked oligosaccharide biosynthetic process [PMID 29301962]

Gene products: OST1